L-rhamnose metabolism in Salmonella choleraesuis (strain SC-B67)

Class: Carbohydrate metabolism

Member: L-rhamnose mutarotase, gene rhaM (SCH_3933), UniProt Q57HH3, EC 5.1.3.32
  alpha-L-rhamnose = beta-L-rhamnose [RHEA:25584]
  Location: Cytoplasm
  Function: Involved in the anomeric conversion of L-rhamnose.
  Evidence for the pathway: by sequence model
